CPA6 (Homo sapiens): relations recorded in Recon X
These relations were computed from reaction records, so a cited paper may support only one of the underlying steps.

CPA6 catalyses a step that follows the step catalysed by ABCA1 [PMID 200, 1309362, 1800960, 10574970, 14770309, 14770310 and 1 more]; CPA1 [PMID 1309362, 1800960]; CPA2 [PMID 1309362, 1800960]; SLC3A1 [PMID 1309362, 1800960, 10958334, 11546643, 18195088, 19184091]; SLC3A2 [PMID 200, 1309362, 1800960, 10574970, 12634921, 14770309 and 3 more]; SLC43A1 [PMID 1309362, 1800960, 12930836, 14624363, 15659399]; SLC43A2 [PMID 1309362, 1800960, 12930836, 14624363, 15659399]; SLC7A5 [PMID 1309362, 1800960, 12634921, 14770309, 14770310, 19035290]; SLC7A6 [PMID 1309362, 1800960, 14770309, 14770310]; SLC7A8 [PMID 200, 1309362, 1800960, 10574970, 14770309, 14770310 and 1 more]; SLC7A9 [PMID 1309362, 1800960, 10958334, 11546643, 18195088, 19184091]; TPSAB1 [PMID 1309362, 1800960]; TPSB2 [PMID 1309362, 1800960]; TPSD1 [PMID 1309362, 1800960].
CPA6 catalyses a step that precedes the step catalysed by ABCA1 [PMID 200, 1309362, 1800960, 10574970, 14770309, 14770310 and 1 more]; CPA1 [PMID 1309362, 1800960]; CPA2 [PMID 1309362, 1800960]; SLC38A1 [PMID 1309362, 1348489, 1376926, 1800960, 7534987, 8954799 and 9 more]; SLC38A4 [PMID 1309362, 1348489, 1376926, 1800960, 7534987, 8954799 and 9 more]; SLC3A2 [PMID 200, 1309362, 1348489, 1376926, 1800960, 7534987 and 14 more]; SLC43A1 [PMID 1309362, 1800960, 12930836, 14624363, 15659399]; SLC43A2 [PMID 1309362, 1800960, 12930836, 14624363, 15659399]; SLC6A14 [PMID 1309362, 1348489, 1376926, 1800960, 7534987, 8954799 and 10 more]; SLC7A1 [PMID 1309362, 1348489, 1376926, 1800960, 7534987, 8954799 and 9 more]; SLC7A2 [PMID 1309362, 1348489, 1376926, 1800960, 7534987, 8954799 and 9 more]; SLC7A3 [PMID 1309362, 1348489, 1376926, 1800960, 7534987, 8954799 and 9 more]; SLC7A5 [PMID 1309362, 1800960, 14770309, 14770310]; SLC7A6 [PMID 1309362, 1800960, 11546643, 14770309, 14770310, 18195088]; SLC7A7 [PMID 1309362, 1800960, 11546643, 18195088]; SLC7A8 [PMID 200, 1309362, 1800960, 10574970, 14770309, 14770310 and 1 more]; TPSAB1 [PMID 1309362, 1800960]; TPSB2 [PMID 1309362, 1800960]; TPSD1 [PMID 1309362, 1800960].
CPA6 controls consumption of L-leucine [PMID 1309362, 1800960]; Neuromedin N [PMID 1309362]; Neuromedin N (1-4) [PMID 1309362]; kinetensin (1-8) [PMID 1800960].
CPA6 controls production of L-leucine [PMID 1309362, 1800960]; Neuromedin N [PMID 1309362]; Neuromedin N (1-4) [PMID 1309362]; kinetensin (1-8) [PMID 1800960].